Pathway: CMP-3-deoxy-D-manno-octulosonate biosynthesis
Organism: Francisella tularensis subsp. mediasiatica (strain FSC147)

Class: Nucleotide-sugar biosynthesis

Sub-pathway: CMP-3-deoxy-D-manno-octulosonate from 3-deoxy-D-manno-octulosonate and CTP
Step 1 of 1: 3-deoxy-manno-octulosonate cytidylyltransferase, gene kdsB (FTM_0734), UniProt B2SG51, EC 2.7.7.38
  3-deoxy-alpha-D-manno-oct-2-ulosonate + CTP = CMP-3-deoxy-beta-D-manno-octulosonate + diphosphate [RHEA:23448]
  Location: Cytoplasm
  Evidence for the pathway: by sequence model
